GntR regulon
Vibrio cholerae O1 biovar eltor str. N16961, RegPrecise 3

Biological process: Gluconate utilization
Effector: Gluconate
Regulator family: LacI
Regulator locus tag: VC0289
Regulog: GntR - Vibrionales
Regulator type: Transcription factor
Regulation mode: repressor
Size: 5 genes in 3 operons
Method: comparative genomics reconstruction; positions are relative to the first gene's start codon

Regulated operons:
- gntR. Site: TAATGTTACTCATAACATTT at -40 (score 5.7). Genes: gntR (VC0289): Gluconate utilization transcriptional regulator GntR, LacI family.
- gntU-eda. Sites: TCATGTTATGGGTAACATGT at -80 (score 6.2); ACATGTTACCGGTAACTTCA at -66 (score 6.2). Genes: gntU (VC0286): Low-affinity gluconate transporter; eda (VC0285): 2-keto-3-deoxygluconate 6-phosphate aldolase (EC 4.1.2.14).
- gntK-edd. Sites: TGAAGTTACCGGTAACATGT at -107 (score 6.2); ACATGTTACCCATAACATGA at -93 (score 6.2). Genes: gntK (VC0287): Thermoresistant gluconokinase (EC 2.7.1.12); edd (VC0288): 6-phosphogluconate dehydratase (EC 4.2.1.12).
